ZDB-PUB-190425-9 cilium development related to hematopoiesis
Organism: Danio rerio
Type: Gene Ontology causal activity model

Activities:
1. activity of fsd1 [PMID 31015398]
   is causally upstream of or within, positive effect (+) step 2 (cilium assembly) [PMID 31015398]
2. cilium assembly
   is causally upstream of step 3 (Notch signaling pathway) [PMID 31015398]
3. Notch signaling pathway
   part of: hematopoietic progenitor cell differentiation [PMID 31015398]
4. activity of ift88 [PMID 31015398]
   is causally upstream of or within, positive effect (+) step 5 (cilium assembly) [PMID 31015398]
5. cilium assembly
   is causally upstream of step 6 (Notch signaling pathway) [PMID 31015398]
6. Notch signaling pathway
   part of: hematopoietic progenitor cell differentiation [PMID 31015398]
7. activity of kif3a [PMID 31015398]
   is causally upstream of or within, positive effect (+) step 8 (cilium assembly) [PMID 31015398]
8. cilium assembly
   is causally upstream of step 9 (Notch signaling pathway) [PMID 31015398]
9. Notch signaling pathway
   part of: hematopoietic progenitor cell differentiation [PMID 31015398]
10. activity of pkd2 [PMID 31015398]
   is causally upstream of or within, positive effect (+) step 11 (cilium assembly) [PMID 31015398]
11. cilium assembly
   is causally upstream of step 12 (Notch signaling pathway) [PMID 31015398]
12. Notch signaling pathway
   part of: hematopoietic progenitor cell differentiation [PMID 31015398]
Other statements:
- Notch signaling pathway
- cilium assembly
- fsd1
- hematopoietic progenitor cell differentiation
- molecular_function

Gene products: fsd1, ift88, kif3a, pkd2